Organism: Candida glabrata CBS138
Source: YEASTRACT+
Targets: 1 genes: 0 with DNA binding evidence, 1 with expression evidence, 0 with both
Sign: positive means that the factor raises the gene's expression

Northern blot - wt vs TF mutant (indirect evidence; PMID 19875437). Strain CBS138. Condition: Inositol presence. Genes positively regulated (1):
INO1

Northern blot - wt vs TF mutant (indirect evidence; PMID 19875437). Strain CBS138. Condition: Control. Genes positively regulated (1):
INO1

Northern blot - wt vs TF mutant (indirect evidence; PMID 19875437). Strain CBS138. Condition: Inositol-free medium. Genes positively regulated (1):
INO1

Regulon: INO2 regulon
Systematic name: CAGL0B01947g
